MNXR131385: reaction in the MetaNetX namespace

Reaction: L-Tryptophan methylester + AMP = 2(S)-[Adenosyl-5'-(phosphorylamino)]-3-(3-indolyl)propionic acid methyl ester + H2O
Not balanced or not checked.
Compounds:
- L-Tryptophan methylester (MNXM164875; sabiorkM:27807)
- AMP (MNXM728294; chebi:456215), C10H12N5O7P, charge -2, SMILES NC1=NC=NC2=C1N=CN2[C@@H]1O[C@H](COP(=O)([O-])[O-])[C@@H](O)[C@H]1O
- 2(S)-[Adenosyl-5'-(phosphorylamino)]-3-(3-indolyl)propionic acid methyl ester (MNXM165582; sabiorkM:27808)
- H2O (WATER; mnx:WATER), H2O, charge 0, SMILES [H]O[H]
EC numbers: 3

The same reaction in each source database:
- SABIO-RK 12580: H2O + 2(S)-[Adenosyl-5'-(phosphorylamino)]-3-(3-indolyl)propionic acid methyl ester = AMP + L-Tryptophan methylester
